Caption: An illustrative summary of the humoral immune pathway positively regulated by TmSpz-like in Escherichia coli-infected Tenebrio molitor. Eleven antimicrobial peptide (AMP)-encoding genes were regulated by TmSpz-like, which indicated that TmSpz-like is required for the survival of the E. coli-infected host.
Paper: TmSpz-like Plays a Fundamental Role in Response to E. coli but Not S. aureus or C. albican Infection in Tenebrio molitor via Regulation of Antimicrobial Peptide Production. Ho Am Jang, et al. Int J Mol Sci. 2021 Oct;22(19):10888. PMC8509142, F8
Pathway figure: TmSpz-like Plays a Fundamental Role in Response to E. coli but Not S. aureus or C. albican Infection in Tenebrio molitor via Regulation of Antimicrobial Peptide Production
